# Sotalol
KEGG drug group DG00307

Class
- Cardiovascular agent
- DG01466  Adrenergic receptor antagonist
- DG01464  beta-Adrenergic receptor antagonist (Beta blocker)
- DG01653  Antiarrhythmics
- DG01648  Class III antiarrhythmic agent

Members
- D08525  Sotalol (INN)
- D01026  Sotalol hydrochloride (JAN/USP)  <JP/US>

Comment
- ATC code: C07AA07
